Kinetic measurements of one enzymatic reaction
Arabidopsis thaliana: 4-coumarate---CoA ligase (EC 6.2.1.12).
  forward direction; rate law Michaelis-Menten; recombinant; pH 7.8, 30 °C; concentration(Coenzyme A) 0.0003 M, Km(4-Coumarate) 0.000233 ± 1.5e-05 M, Vmax 0.000475 ± 9.4e-05 katal g^-1, concentration(ATP) 0.005 M, specific enz. activity 0.000249 ± 2.6e-05 katal g^-1, concentration(unknown compound) 0.002 to 0.2 mg/ml
Arabidopsis thaliana: 4-coumarate---CoA ligase (EC 6.2.1.12), 4CL1 (Q42524). Source: Three 4-coumarate:coenzyme A ligases in Arabidopsis thaliana represent two evolutionarily divergent classes in angiosperms (PMID 10417722).
  forward direction; rate law Michaelis-Menten; recombinant; pH 7.8, 22 °C; concentration(4-Coumarate) 5e-06 to 0.0008 M, Vmax 1.13e-09 katal l^-1, Km(4-Coumarate) 3.8e-05 M
Arabidopsis thaliana: 4-coumarate---CoA ligase (EC 6.2.1.12), 4CL1 (Q42524). Source: Identification of 4-coumarate:coenzyme A ligase (4CL) substrate recognition domains (PMID 11576429).
  forward direction; rate law Michaelis-Menten; recombinant; pH 7.8, 22 °C; concentration(4-Coumarate) 5e-06 to 0.0006 M, concentration(Coenzyme A) 0.00033 M, Km(4-Coumarate) 2.51e-05 ± 1.9e-06 M, concentration(ATP) 0.005 M, Vmax 0.000261 ± 3.3e-06 katal g^-1
Arabidopsis thaliana: 4-coumarate---CoA ligase (EC 6.2.1.12), 4CL1 (Q42524), 4CL2 (Q9S725). Source: Identification of 4-coumarate:coenzyme A ligase (4CL) substrate recognition domains (PMID 11576429).
  forward direction
  values for wildtype His6-tagged CL1, pH 7.8, 22.0 °C: Km(4-Coumarate) 2.51e-05 M
  values for wildtype His6-tagged CL2, pH 7.8, 22.0 °C: Km(4-Coumarate) 0.0002204 M
  values for mutant chimeric His6-tagged CL1::2/1, pH 7.8, 22.0 °C: Km(4-Coumarate) 0.000125 M
  values for mutant chimeric His6-tagged CL1::2/2, pH 7.8, 22.0 °C: Km(4-Coumarate) 0.0002186 M
  values for mutant chimeric His6-tagged CL1::2/3, pH 7.8, 22.0 °C: Km(4-Coumarate) 2.86e-05 M
  values for mutant chimeric His6-tagged CL1::2/4, pH 7.8, 22.0 °C: Km(4-Coumarate) 5.3e-05 M
  values for mutant chimeric His6-tagged CL1::2/5, pH 7.8, 22.0 °C: Km(4-Coumarate) 0.0001083 M
  values for mutant chimeric His6-tagged CL1::2/6, pH 7.8, 22.0 °C: Km(4-Coumarate) 0.0003354 M
  values for mutant chimeric His6-tagged CL1::2/7, pH 7.8, 22.0 °C: Km(4-Coumarate) 0.0001703 M
  values for mutant chimeric His6-tagged CL1::2/8, pH 7.8, 22.0 °C: Km(4-Coumarate) 5.42e-05 M
  values for mutant chimeric His6-tagged CL1::2/9, pH 7.8, 22.0 °C: Km(4-Coumarate) 0.0001234 M
  values for mutant chimeric His6-tagged CL1::2/11, pH 7.8, 22.0 °C: Km(4-Coumarate) 4.58e-05 M
  values for mutant chimeric His6-tagged CL1::2/10, pH 7.8, 22.0 °C: Km(4-Coumarate) 0.001126 M
  values for mutant chimeric His6-tagged CL1::2/12, pH 7.8, 22.0 °C: Km(4-Coumarate) 0.0001844 M
Arabidopsis thaliana: 4-coumarate---CoA ligase (EC 6.2.1.12), 4CL4 (Q9LU36). Source: The 4-coumarate:CoA ligase gene family in Arabidopsis thaliana comprises one rare, sinapate-activating and three commonly occurring isoenzymes (PMID 14769935).
  forward direction; recombinant; Km(4-Coumarate) 0.000432 M, specific enz. activity 0.0001 mol s^-1 g^-1, Vmax/Km(4-Coumarate) 0.3 l g^-1 s^-1
Arabidopsis thaliana: 4-coumarate---CoA ligase (EC 6.2.1.12), 4CL2 (Q9S725). Source: Three 4-coumarate:coenzyme A ligases in Arabidopsis thaliana represent two evolutionarily divergent classes in angiosperms (PMID 10417722).
  forward direction; rate law Michaelis-Menten; recombinant; pH 7.8, 22 °C; Vmax 2.8e-10 katal l^-1, Km(4-Coumarate) 0.000252 M, concentration(4-Coumarate) 5e-06 to 0.0008 M
Arabidopsis thaliana: 4-coumarate---CoA ligase (EC 6.2.1.12), 4CL2 (Q9S725). Source: Identification of 4-coumarate:coenzyme A ligase (4CL) substrate recognition domains (PMID 11576429).
  forward direction; rate law Michaelis-Menten; recombinant; pH 7.8, 22 °C; Vmax 0.0002844 ± 1.75e-05 katal g^-1, concentration(ATP) 0.005 M, concentration(Coenzyme A) 0.00033 M, Km(4-Coumarate) 0.0002204 ± 1.74e-05 M, concentration(4-Coumarate) 5e-06 to 0.0006 M
Arabidopsis thaliana: 4-coumarate---CoA ligase (EC 6.2.1.12), 4CL2 (Q9S725). Source: 4-Coumarate:coenzyme A ligase has the catalytic capacity to synthesize and reuse various (di)adenosine polyphosphates (PMID 12644689).
  forward direction; rate law Michaelis-Menten; recombinant; pH 7.8, 22 °C; Vmax 0.00031 ± 3.3e-05 katal g^-1, concentration(4-Coumarate) 5e-06 to 0.0008 M, Km(4-Coumarate) 0.000233 ± 2e-05 M
  forward direction
Arabidopsis thaliana: 4-coumarate---CoA ligase (EC 6.2.1.12), 4CL2 (Q9S725). Source: The substrate specificity-determining amino acid code of 4-coumarate:CoA ligase (PMID 12819348).
  forward direction
  values for wildtype At4CL2, pH 7.8, 30.0 °C: Km(4-Coumarate) 0.000233 M
  values for mutant M293P/K320L, pH 7.8, 30.0 °C: Km(4-Coumarate) 2.2e-05 M
  values for mutant M293P/K320L/deltaV355, pH 7.8, 30.0 °C: Km(4-Coumarate) 4.7e-05 M
  values for mutant M293P/K320L/deltaL356, pH 7.8, 30.0 °C: Km(4-Coumarate) 3.3e-05 M
  values for mutant deltaV355, pH 7.8, 30.0 °C: Km(4-Coumarate) 0.000111 M
Arabidopsis thaliana: 4-coumarate---CoA ligase (EC 6.2.1.12), 4CL3 (Q9S777). Source: Three 4-coumarate:coenzyme A ligases in Arabidopsis thaliana represent two evolutionarily divergent classes in angiosperms (PMID 10417722).
  forward direction; rate law Michaelis-Menten; recombinant; pH 7.8, 22 °C; concentration(4-Coumarate) 5e-06 to 0.0008 M, Vmax 1.9e-10 katal l^-1, Km(4-Coumarate) 2.3e-05 M
Petroselinum crispum: 4-coumarate---CoA ligase (EC 6.2.1.12). Source: 4-Coumarate:CoA ligase from cell suspension cultures of Petroselinum hortense Hoffm. Partial purification, substrate specificity, and further properties (PMID 921295).
  forward direction; pH 7.8, 30 °C; Vmax 2e-11 katal, Km(4-Coumarate) 1.4e-05 M, concentration(Coenzyme A) 0.0003 M, concentration(4-Coumarate) 0 to 0.003 M, Vmax/Km(4-Coumarate) 1.4e-06 katal M^-1 , concentration(ATP) 0.005 M
  forward direction; rate law Hill Cooperativity with product inhibition; pH 7.8, 30 °C; concentration(4-Coumarate) 0.0005 M, concentration(AMP) 0 to 0.00082 M, concentration(Coenzyme A) 0.0003 M, Hill coefficient(ATP) 1.5, S_half(ATP) 0.0005 M, concentration(ATP) 0 to 0.005 M
  forward direction; rate law Hill Cooperativity; pH 7.8, 30 °C; Hill coefficient(Coenzyme A) 1.5, concentration(Coenzyme A) 0 to 0.001 M, concentration(AMP) 0 to 0.00082 M, concentration(4-Coumarate) 0.0005 M, concentration(ATP) 0.005 M

Reaction: ATP + Coenzyme A + 4-Coumarate <-> Diphosphate + AMP + 4-Coumaroyl-CoA (SABIO-RK)